# ZEB1 (zinc finger E-box binding homeobox 1)

Organism: Homo sapiens
Source: CollecTRI
Content: signed transcription factor to target gene interactions collected from curated and text-mined resources

Activated targets (19):
- ACTG2 (actin gamma 2, smooth muscle): ExTRI, NTNU curated; PMID 25082886
- ATP1A1 (ATPase Na+/K+ transporting subunit alpha 1): GEREDB; PMID 7588776
- BMI1 (BMI1 proto-oncogene, polycomb ring finger): ExTRI, NTNU curated; PMID 24371144
- CCNG2 (cyclin G2): ExTRI, NTNU curated; PMID 16493026
- CDH2 (cadherin 2): ExTRI, GEREDB, NTNU curated; PMID 17615296, 18381457, 23160379
- CDK2 (cyclin dependent kinase 2): GEREDB; PMID 20006705
- CDK4 (cyclin dependent kinase 4): GEREDB; PMID 20006705
- FN1 (fibronectin 1): ExTRI, GEREDB, NTNU curated; PMID 17615296, 18381457, 21791114
- PLAU (plasminogen activator, urokinase): ExTRI, NTNU curated; PMID 23340304
- POU5F1 (POU class 5 homeobox 1): TRRUST; PMID 23049906
- PTHLH (parathyroid hormone like hormone): ExTRI, NTNU curated; PMID 22632166
- RBL2 (RB transcriptional corepressor like 2): ExTRI, NTNU curated; PMID 16493026
- SERPINB5 (serpin family B member 5): NTNU curated; PMID 12088870
- SLC2A3 (solute carrier family 2 member 3): ExTRI, NTNU curated; PMID 25097756
- SPRR1B (small proline rich protein 1B): DoRothEA-A, HTRI, TRRUST; PMID 20042643
- TGFB1 (transforming growth factor beta 1): CytReg; PMID 21389977
- TP63 (tumor protein p63): ExTRI, NTNU curated; PMID 23449450
- VDR (vitamin D receptor): ExTRI, GEREDB, NTNU curated; PMID 11432806, 16804902, 19502595
- VIM (vimentin): ExTRI, NTNU curated; PMID 17615296, 23160379

Repressed targets (44):
- ESRP2 (epithelial splicing regulatory protein 2): ExTRI, NTNU curated; PMID 22037216
- SEMA3F (semaphorin 3F): ExTRI, GEREDB, NTNU curated; PMID 19177200
- FBP1 (fructose-bisphosphatase 1): SIGNOR; PMID 30616754
- GJA1 (gap junction protein alpha 1): GEREDB, NTNU curated; PMID 21079000
- LAMC2 (laminin subunit gamma 2): DoRothEA-A, HTRI, TRRUST (sign from the factor's usual mode); PMID 20729552
- FXYD3 (FXYD domain containing ion transport regulator 3): ExTRI, NTNU curated; PMID 21372379
- ITGB4 (integrin subunit beta 4): DoRothEA-A, HTRI, TRRUST (sign from the factor's usual mode); PMID 20729552
- IFNL1 (interferon lambda 1): ExTRI, NTNU curated; PMID 22058416, 24140069
- CCN6 (cellular communication network factor 6): ExTRI (sign from the factor's usual mode); PMID 18321996
- RAB25 (RAB25, member RAS oncogene family): ExTRI, NTNU curated; PMID 24216980
- CDKN2A (cyclin dependent kinase inhibitor 2A): NTNU curated; PMID 20424117
- IHH (Indian hedgehog signaling molecule): GEREDB; PMID 19948490
- GATA3 (GATA binding protein 3): ExTRI, NTNU curated (sign from the factor's usual mode); PMID 15486968
- EPCAM (epithelial cell adhesion molecule): ExTRI, NTNU curated, SIGNOR, TRRUST; PMID 23667256, 24216980
- CD4 (CD4 molecule): ExTRI, NTNU curated; PMID 10508188
- COL1A2 (collagen type I alpha 2 chain): ExTRI, NTNU curated; PMID 17360662
- CRYBB1 (crystallin beta B1): ExTRI, NTNU curated (sign from the factor's usual mode); PMID 25082886
- PKP3 (plakophilin 3): ExTRI, NTNU curated, TRRUST; PMID 17391671
- LLGL2 (LLGL scribble cell polarity complex component 2): NTNU curated; PMID 18199550
- ESR1 (estrogen receptor 1): ExTRI, NTNU curated; PMID 23285017
- GRHL2 (grainyhead like transcription factor 2): ExTRI, NTNU curated, SIGNOR, TRRUST; PMID 23814079, 23943797
- COL1A1 (collagen type I alpha 1 chain): GEREDB; PMID 11473112
- CCN2 (cellular communication network factor 2): ExTRI (sign from the factor's usual mode); PMID 21771732
- ESRP1 (epithelial splicing regulatory protein 1): ExTRI, NTNU curated; PMID 24216980
- MUC1 (mucin 1, cell surface associated): ExTRI, GEREDB, NTNU curated, TRRUST; PMID 12161443
- AR (androgen receptor): DoRothEA-A, ExTRI, HTRI, NTNU curated, TRRUST (sign from the factor's usual mode); PMID 19921427, 22391641
- BGLAP (bone gamma-carboxyglutamate protein): ExTRI, GEREDB, NTNU curated; PMID 12193549
- SERPINE1 (serpin family E member 1): NTNU curated; PMID 23340304
- BCL6 (BCL6 transcription repressor): ExTRI, NTNU curated, TRRUST; PMID 20175752
- TP73 (tumor protein p73): ExTRI, NTNU curated; PMID 20807817
- ST14 (ST14 transmembrane serine protease matriptase): ExTRI, NTNU curated; PMID 24216980
- CDH1 (cadherin 1): ExTRI, GEREDB, NTNU curated, SIGNOR, TRRUST; PMID 10949939, 12161443, 12508111, 12714599, 15311212, 15674322, 16424029, 16804902, 16862183, 17615296, 17655524, 17997862 and 20 more
- CDKN1A (cyclin dependent kinase inhibitor 1A): ExTRI, NTNU curated; PMID 20006705, 24371144
- OXTR (oxytocin receptor): ExTRI, GEREDB, NTNU curated; PMID 21079000
- COL4A3 (collagen type IV alpha 3 chain): TRRUST (sign from the factor's usual mode); PMID 22199242
- CXADR (CXADR cell adhesion molecule): TRRUST; PMID 10487759
- CDH13 (cadherin 13): ExTRI, NTNU curated; PMID 19116147
- REST (RE1 silencing transcription factor): ExTRI, NTNU curated; PMID 20346398
- CTNNB1 (catenin beta 1): ExTRI, NTNU curated; PMID 23160379
- COL2A1 (collagen type II alpha 1 chain): ExTRI, GEREDB, NTNU curated; PMID 10652357
- HPGD (15-hydroxyprostaglandin dehydrogenase): ExTRI, NTNU curated; PMID 17575121
- MMP1 (matrix metallopeptidase 1): ExTRI, GEREDB, NTNU curated (sign from the factor's usual mode); PMID 19116136, 21241837
- IL2 (interleukin 2): CytReg, ExTRI, NTNU curated; PMID 11893416, 19181930, 9574548
- CDKN2B (cyclin dependent kinase inhibitor 2B): ExTRI, NTNU curated; PMID 20424117
